LANCL1 (LanC lantibiotic synthetase component C-like 1 (bacterial))
Signalling relations curated in SPIKE. Organism: Homo sapiens.

Interacts with: YWHAZ [PMID 15161933]